Curated chemical-gene interactions, Comparative Toxicogenomics Database
Organism: Cavia

Effects on cell and tissue processes:
- the compound analog inhibits the reaction [Isoproterenol results in increased regulation of heart rate], in Heart Atria (PMID 2907738)

Compound: Propanolamines (MeSH D011412)
